EC 5.3.3.6: methylitaconate Delta-isomerase

Class: Isomerases (EC 5.-.-.-) > Intramolecular oxidoreductases (EC 5.3.-.-) > Transposing C=C bonds (EC 5.3.3.-)
Reaction catalysed:
- 2-methylene-3-methylsuccinate = dimethylmaleate
Rhea reactions: 2-methylene-3-methylsuccinate = dimethylmaleate (RHEA:23480)
Comments:
- Forms part of the nicotinate-fermentation catabolism pathway in Eubacterium barkeri.
- Other enzymes involved in this pathway are EC 1.17.1.5, EC 1.3.7.1, EC 3.5.2.18, EC 1.1.1.291, EC 5.4.99.4, EC 4.2.1.85 and EC 4.1.3.32.
Pathways recorded on its proteins:
- Cofactor degradation; nicotinate degradation; propanoate and pyruvate from 6-hydroxynicotinate (1)

Swiss-Prot proteins (1 in 1 organisms):
- Eubacterium barkeri (Clostridium barkeri): mii (Q0QLE6)
